Pathway figure: Unfolded protein response (UPR) and ER stress are at the crossroads of neuronal cell survival and cell death
Paper: Emerging roles of N-linked glycosylation in brain physiology and disorders. Lindsey R Conroy, et al. Trends Endocrinol Metab. ;32(12):980-993. PMC8589112, F4
Text mining of the figure suggests these Homo sapiens genes: ATF6, ERN1, EIF2AK3, HSPA5, TBXT, EFS, DDIT3

Caption: Early N-linked glycan biosynthesis is a central mediator of the UPR pathway. The UPR leads to protein refolding or salvage and activation of pro-survival pathways in neurons. However, if accumulation of unfolded proteins or prolonged stress exceeds capacity, the UPR leads to ER stress that triggers mitochondrial apoptotic signaling cascades and neuronal cell death. The UPR and pro-survival pathways (Left): Accumulation of misfolded proteins recruits available GRP78 and sequesters GRP78 away from ER membrane signaling transducers: ATF6, PERK, and IRE1. Binding of GRP78 to misfolded glycoproteins leads to protein refolding or salvage through lysosomal and proteasomal degradation. Dissociation of GRP78 with ATF6, PERK, and IRE1 also leads to their activation and subsequent signaling cascades for epigenetic remodeling of neurons. This process promotes neuronal cell survival by upregulating genes involved in the autophagy, lysosomal processing, metabolism, and N-linked glycosylation as a protective process against cellular stress. ER stress occurs when misfolded proteins or stress exceeds the UPR capacity (Right): If the UPR fails to re-establish cellular homeostasis, excess utilization and depletion of GSH and production of H2O2 during the refolding process leads to the ectopic release of Ca2+ and H2O2 from the ER into the cytosol. Excess of either cytosolic Ca2+ and H2O2 initiates mitochondrial-driven pro-apoptotic pathways including release of Cytochrome C and Caspase 3/7 activation and signaling cascade, ultimately inducing neuronal cell death.
